Phospholipid metabolism in Latilactobacillus sakei subsp. sakei (strain 23K) (Lactobacillus sakei subsp. sakei)

Class: Lipid metabolism

Member: Phosphate acyltransferase, gene plsX (LCA_0700), UniProt Q38XS5, EC 2.3.1.274
  a fatty acyl-[ACP] + phosphate = an acyl phosphate + holo-[ACP] [RHEA:42292]
  Location: Cytoplasm
  Function: Catalyzes the reversible formation of acyl-phosphate (acyl-PO(4)) from acyl-[acyl-carrier-protein] (acyl-ACP). This enzyme utilizes acyl-ACP as fatty acyl donor, but not acyl-CoA.
  Evidence for the pathway: by sequence model
Member: Glycerol-3-phosphate acyltransferase, gene plsY (LCA_0977), UniProt Q38X02, EC 2.3.1.275
  an acyl phosphate + sn-glycerol 3-phosphate = a 1-acyl-sn-glycero-3-phosphate + phosphate [RHEA:34075]
  Location: Cell membrane; Multi-pass membrane protein
  Evidence for the pathway: by sequence model
